Uev1A promotes breast cancer cell migration by up-regulating CT45A expression via the AKT pathway
Uev1A promotes breast cancer cell migration by up-regulating CT45A expression via the AKT pathway. Tong Niu, et al. BMC Cancer. 2021;21:1012. PMC8431945, F8

A proposed model in which Uev1A promotes cell migration and EMT through the Uev1A/Ubc13-AKT-CT45A axis in breast cancer. The Uev1A-Ubc13 complex (E2) together with TRAF6 (E3) ubiquitinate AKT, which is essential for the AKT membrane localization, phosphorylation and activation. The phosphorylated and activated AKT positively regulates CT45A expression that in turn regulates the expression of CT45A downstream genes, leading to increased cell migration and EMT in breast cancer
